SynGO synapse annotation of GAPDH
Organism: Bos taurus
Type: Gene Ontology causal activity model
Rationale: Results Section 1: -Literal: "Purified syn- aptic vesicles were allowed to react with [3-32P]1,3-BPG for 10 s and subjected to SDS-PAGE at either neutral (Fig. 1A) or alkaline (Fig. 1B) pH (39, 40). Electrophoresis at neutral pH revealed incorporation of a radioactive moiety of [3-32P]1,3- BPG into vesicular proteins of Mr 37,000 and 29,000. In contrast, electrophoresis at alkaline pH revealed only the 29- kDa protein, which appears to retain more of the 32P label than when electrophoresis was conducted at neutral pH. These re- sults indicate that both the 29- and 37-kDa vesicular proteins can incorporate a 32P-containing moiety; however, the stability of the labeled proteins differs depending on pH. Incorporation of the radioactive moiety into the 37-kDa protein was stimu- lated by Mg2 but not affected by 3-PG. Labeling of the 29-kDa protein was inhibited by Mg2 and completely blocked by 3-PG. The linkage of the 32P-containing moiety to the 37-kDa protein was labile in the presence of 0.2 M hydroxylamine (data not shown). These observations suggested that the 37- and 29-kDa proteins might be GAPDH and PGM, respectively. This was confirmed by immunoprecipitation with antibodies directed against these proteins (Fig. 1C). Thus, labeling of the 37-kDa GAPDH with [3-32P]1,3-BPG probably occurs by formation of a thioester bond between a cysteine residue and the 3-phospho- glyceroyl moiety of 1,3-BPG; thioester bonds are known to be labile at alkaline pH. Labeling of the 29-kDa PGM probably represents phosphorylation of a histidine residue that is labile at either neutral or acidic pH." 24/01/2018 Pim - GAPDH is membrane bound. Literal: " To determine the nature of the interaction of GAPDH with synaptic vesicles, synaptic vesicles were treated with various concentrations of NaCl (Fig. 1 F). GAPDH was dissociated from synaptic vesicles with increasing salt concentrations. At 0.8 M NaCl, only about 10% of GAPDH was found to remain associated with synaptic vesicle membranes. At physiologic ionic strength, GAPDH is associated with synaptic vesicle membranes, although it does also occur in the cytosol fractions". Experimental description: Methods: - Literal: "Preparation of Subcellular Fractions-Synaptic vesicles were pre- pared from bovine cerebrum through the discontinuous sucrose gradi- ent procedure as described previously"
Gene products: GAPDH

Annotated activities:
1. activity of GAPDH [PMID 12488440]
   occurs in: extrinsic component of synaptic vesicle membrane (part of cerebral hemisphere) [PMID 12488440]